ULBP2
Organism: Homo sapiens
Protein name: UL16-binding protein 2

Receptors in cell-cell communication lists:
KLRK1 (NKG2-D type II integral membrane protein): listed by CellChatDB v2, CellTalkDB, ConnectomeDB2025, HPMR (via LIANA), LRdb, NicheNet v1, NicheNet v2, OmniPath ligrecextra, Ramilowski 2015, connectomeDB2020, iTALK; MHC-I signalling; cell-cell contact; plasma membrane; secreted ligand; literature supported; stimulation; PMID 24223577, 10894171, 26041808, 11239445, 19424970, 28559451
HCST+KLRK1: listed by CellPhoneDB (via LIANA), LIANA consensus, OmniPath ligrecextra; PMID 10894171, 11239445, 10426994, 15771571, 24223577
KLRK1+HCST: listed by CellChatDB v2, CellPhoneDB v5, ICELLNET v2; MHC-I signalling; secreted signaling; Signaling by Killer Cell Lectin Like Receptor K1; ligand-receptor; HLA recognition; PMID 10894171, 24223577, 15771571, 11239445, 10426994
HCST (Hematopoietic cell signal transducer): listed by Cellinker (via LIANA), NicheNet v2